Pathway: 1,6-anhydro-N-acetylmuramate degradation
Organism: Salmonella newport (strain SL254)

Class: Amino-sugar metabolism

Member: Anhydro-N-acetylmuramic acid kinase, gene anmK (SNSL254_A1556), UniProt B4T583, EC 2.7.1.170
  1,6-anhydro-N-acetyl-beta-muramate + ATP + H2O = N-acetyl-D-muramate 6-phosphate + ADP + H(+) [RHEA:24952]
  Function: Catalyzes the specific phosphorylation of 1,6-anhydro-N-acetylmuramic acid (anhMurNAc) with the simultaneous cleavage of the 1,6-anhydro ring, generating MurNAc-6-P. Is required for the utilization of anhMurNAc either imported from the medium or derived from its own cell wall murein, and thus plays a role in cell wall recycling.
  Evidence for the pathway: by sequence model
Member: N-acetylmuramic acid 6-phosphate etherase, gene murQ (SNSL254_A2774), UniProt B4T1E8, EC 4.2.1.126
  N-acetyl-D-muramate 6-phosphate + H2O = N-acetyl-D-glucosamine 6-phosphate + (R)-lactate [RHEA:26410]
  Function: Specifically catalyzes the cleavage of the D-lactyl ether substituent of MurNAc 6-phosphate, producing GlcNAc 6-phosphate and D-lactate. Together with AnmK, is also required for the utilization of anhydro-N-acetylmuramic acid (anhMurNAc) either imported from the medium or derived from its own cell wall murein, and thus plays a role in cell wall recycling.
  Evidence for the pathway: by sequence model
